Compound: Lilaline
KEGG compound C10602

Properties:
Formula: C20H17NO7
Exact mass: 383.1005
Mol weight: 383.35

Classification:
Lipids > PK  Polyketides > PK12 Flavonoids > PK1211 Flavones and Flavonols
Phytochemical compounds > Flavonoids > Flavonoids > Flavonols

Cross-references:
CAS: 110011-49-9
PubChem: 12785
LIPIDMAPS: LMPK12111977
KNApSAcK: C00002347
NIKKAJI: J2.770.785H
